Operon: uhpTU
Species: Escherichia coli K-12 MG1655
Database: RegulonDB 14.5
Location: 3845730-3847167, reverse strand
Promoter sequences: the transcription start is the capital letter

Genes in order:
1. uhpT (b3666): hexose-6-phosphate:phosphate antiporter
2. uhpU (b4829): small RNA UhpU

Transcription units:
- uhpT, uhpU, from promoter uhpTp (sigma70), start -31 from uhpT, sequence ccaggttttgcctggacgctatctcaggcctgatttgctgctgatttttacaatgcatgcCtcacgcaggtattcatttca; activated by UvrY-phosphorylated, UhpA-Pasp, CRP-cyclic-AMP. Weak evidence, PMID 1569008, 34475859, 12107138.
